KCNAB3: innate immunity interactions
Curated in InnateDB. Organism: Homo sapiens.

- APP physically associates with KCNAB3 (physical association). protein array, PMID 21832049